A drug

Properties:
  Formula: C10H19NO5
  Exact mass: 233.1263
  Mol weight: 233.26

Efficacy:
  Brain metabolism enhancer

This drug is Hopantenic acid (INN).
KEGG drug D08042
Also called: Pantocalcin (TN)

Comment:
  Psychostimulant

Cross-references:
  CAS: 18679-90-8
  PubChem: 96024735
  LigandBox: D08042
  J-GLOBAL: J10.965G
